An enzyme

[Reaction]
(1) (8Z,11Z,14Z)-icosa-8,11,14-trienoyl-CoA + 2 ferrocytochrome b5 + O2 + 2 H+ = arachidonoyl-CoA + 2 ferricytochrome b5 + 2 H2O
(2) (8Z,11Z,14Z,17Z)-icosa-8,11,14,17-tetraenoyl-CoA + 2 ferrocytochrome b5 + O2 + 2 H+ = (5Z,8Z,11Z,14Z,17Z)-icosa-5,8,11,14,17-pentaenoyl-CoA + 2 ferricytochrome b5 + 2 H2O

[Reactions in KEGG]
(8Z,11Z)-Icosadienoyl-CoA + 2 Ferrocytochrome b5 + Oxygen + 2 H+ <=> (5Z,8Z,11Z)-Icosatrienoyl-CoA + 2 Ferricytochrome b5 + 2 H2O (R12169)
8,11,14-Eicosatrienoyl-CoA + 2 Ferrocytochrome b5 + Oxygen + 2 H+ <=> Arachidonyl-CoA + 2 Ferricytochrome b5 + 2 H2O (R11059)
(8Z,11Z,14Z,17Z)-Icosatetraenoyl-CoA + 2 Ferrocytochrome b5 + Oxygen + 2 H+ <=> (5Z,8Z,11Z,14Z,17Z)-Icosapentaenoyl-CoA + 2 Ferricytochrome b5 + 2 H2O (R11060)

[Substrates]
(8Z,11Z,14Z)-icosa-8,11,14-trienoyl-CoA; ferrocytochrome b5; O2; H+; (8Z,11Z,14Z,17Z)-icosa-8,11,14,17-tetraenoyl-CoA

[Products]
arachidonoyl-CoA; ferricytochrome b5; H2O; (5Z,8Z,11Z,14Z,17Z)-icosa-5,8,11,14,17-pentaenoyl-CoA

[Pathways]
Biosynthesis of unsaturated fatty acids (map01040)

This enzyme is acyl-CoA (8-3)-desaturase.
EC 1.14.19.44
Class: Oxidoreductases > Acting on paired donors, with incorporation or reduction of molecular oxygen > With oxidation of a pair of donors resulting in the reduction of O2 to two molecules of water
Systematic name: Delta8-acyl-CoA,ferrocytochrome b5:oxygen oxidoreductase (5,6-cis-dehydrogenating)
Also called: FADS1 (gene name); acyl-CoA 5-desaturase (methylene-interrupted)

[Comment]
The enzyme introduces a cis double bond at carbon 5 of acyl-CoAs that contain a double bond at position 8. The enzymes from algae, mosses, mammals and the protozoan Leishmania major catalyse the desaturation of dihomo-gamma-linoleate [(8Z,11Z,14Z)-icosa-8,11,14-trienoate] and (8Z,11Z,14Z,17Z)-icosa-8,11,14,17-tetraenoate to generate arachidonate and (5Z,8Z,11Z,14Z,17Z)-icosa-5,8,11,14,17-pentaenoate, respectively. The enzyme contains a cytochrome b5 domain that acts as the direct electron donor to the desaturase active site and does not require an external cytochrome. cf. EC 1.14.19.37, acyl-CoA 5-desaturase.

[Orthologs]
acyl-CoA (8-3)-desaturase (Delta-5 desaturase) (FADS1, K10224): human FADS1

[History]
EC 1.14.19.44 created 2015

[References]
Cho HP et al. Cloning, expression, and fatty acid regulation of the human delta-5 desaturase. J Biol Chem 274:37335-9 (1999) PMID:10601301
Leonard AE et al. cDNA cloning and characterization of human Delta5-desaturase involved in the biosynthesis of arachidonic acid. Biochem J 347 Pt 3:719-24 (2000) PMID:10769175
Tripodi KE et al. Functional characterization of front-end desaturases from trypanosomatids depicts the first polyunsaturated fatty acid biosynthetic pathway from a parasitic protozoan. FEBS J 273:271-80 (2006) PMID:16403015
Tavares S et al. Metabolic engineering of Saccharomyces cerevisiae for production of Eicosapentaenoic Acid, using a novel {Delta}5-Desaturase from Paramecium tetraurelia. Appl Environ Microbiol 77:1854-61 (2011) PMID:21193673
